Gcg (MGI:MGI:95674)
Organism: Mus musculus
Type: Gene Ontology causal activity model

Annotated activities:
- Gcg acts causally upstream of or within positive regulation of gluconeogenesis (input G6pc1; input Pck1) [direct assay: PMID 24051374]
- Gcg acts causally upstream of or within regulation of insulin secretion [direct assay: PMID 14736883]
- Gcg acts causally upstream of or within obsolete positive regulation of histone H3-K4 methylation [genetic interaction: PMID 24051374]
- Gcg acts causally upstream of or within negative regulation of execution phase of apoptosis [direct assay: PMID 19915011]
Other statements:
- Gcg (located in cytoplasm) [direct assay: PMID 17928203]
- Gcg (located in extracellular region) [direct assay: PMID 17693256]